MNXR100571: 3-hydroxycinnamic acid exchange

Reaction: (2E)-3-(3-hydroxyphenyl)prop-2-enoate [side 1] = (2E)-3-(3-hydroxyphenyl)prop-2-enoate [side 2]
Mass and charge balanced. Transport between compartments.
Compounds:
- (2E)-3-(3-hydroxyphenyl)prop-2-enoate (MNXM1107995; chebi:47928), C9H7O3, charge -1, SMILES O=C([O-])/C=C/C1=CC=CC(O)=C1

The same reaction in each source database:
- BiGG EX_3hcinnm_e (3-hydroxycinnamic acid exchange): 3-hydroxycinnamic acid [model boundary] = 3-hydroxycinnamic acid [extracellular]
- BiGG HCINNMtex (3-hydroxycinnamic acid transport via diffusion (extracellular to periplasm)): 3-hydroxycinnamic acid [periplasm] = 3-hydroxycinnamic acid [extracellular]
- ModelSEED rxn08702 (3-hydroxycinnamic acid transport via diffusion (extracellular to periplasm); 3-hydroxycinnamic acid transport via diffusion; HCINNMtex): 3-Coumaric acid [inside] = 3-Coumaric acid [outside]
- VMH 3HCINNMsec: 3-hydroxycinnamic acid [cytosol] => 3-hydroxycinnamic acid [extracellular]
- VMH 3HCINNMtex: 3-hydroxycinnamic acid [extracellular] => 3-hydroxycinnamic acid [periplasm]
- VMH 3HCINNMup: 3-hydroxycinnamic acid [extracellular] => 3-hydroxycinnamic acid [cytosol]
